Possible Homo sapiens genes, matched automatically to the figure's text: PRKCE, PRKCI, PRKCD, PRKCQ, HSP90B1, PRKCG, PRKCH, PRKCA, PRKCZ, HSP90AB1, PRKCB, TRAP1, PRKD3

Caption: Overview of a proposed model for chloroplast retrograde regulation of heat stress responses. Thylakoid membranes are the primary susceptible targets of thermal damage in plants. Heat stress induces disturbance on the photosynthetic machinery and defects in plastid gene expression (PGE), leading to generation of ROS and accumulation of tetrapyrroles such as Mg-protoporphyrin IX (Mg-ProtoIX) and heme. The resulting ROS and disturbance of redox homeostasis in chloroplasts could serve as retrograde signals to activate downstream signal cascades via GLKs, HY5, or ABI4 in the nucleus. Ca2+, sequestered from chloroplasts under heat stress, via calmodulin activates calmodulin-binding protein kinase 3 (CBK3) and also activates protein kinase C (PKC), which via phosphorylation regulates MAP kinase (MAPK). The stressed chloroplasts may sequester Mg-ProtoIX, that binds to HSP90, which can form a complex with ROF1 (AtFKBP62), a peptidyl prolyl cis/trans isomerase. The resulting ROF1-HSP90 complex mobilizes into the nucleus with the help of the heat stress transcription factor HsfA2, which could allow them to drive the transcription of target genes such as HSPs required for establishing cellular heat tolerance. A possible retrograde regulatory pathway has also been proposed under heat stress in which PTM, a chloroplast envelope-bound plant homeodomain transcription factor, is cleaved during signaling transduction and the amino-terminal PTM is transferred into the nucleus, where histone modifications to the ABI4 promoter occur.
Paper: Chloroplast Retrograde Regulation of Heat Stress Responses in Plants. Ai-Zhen Sun, et al. Front Plant Sci. 2016;7:398. PMC4814484, F2
Pathway figure: A proposed model for chloroplast retrograde regulation of heat stress responses
